Numbers of reads in the non-normalized and normalized 454 sequence analysis for genes encoding enzymes in the fatty acid and TAG biosynthetic pathways in bitter melon seeds
Mining the bitter melon (momordica charantia l.) seed transcriptome by 454 analysis of non-normalized and normalized cDNA populations for conjugated fatty acid metabolism-related genes. Peizhen Yang, et al. BMC Plant Biol. 2010;10:250-250. PMC3012625, Figure 6

Numbers of reads in the non-normalized and normalized 454 sequence analysis for genes encoding enzymes in the fatty acid and TAG biosynthetic pathways in bitter melon seeds. Numbers after the gene (a/b) are the numbers of reads for the corresponding genes in the 454 analysis of cDNA libraries: a, non-normalized; b, normalized. The dashed arrows in the plastid fatty acid biosynthetic pathway indicate one or more cycles of acyl-chain elongation that is initiated by 3-ketoacyl-ACP synthase (KAS) I or II. Abbreviations: BCCP, biotin carboxyl carrier protein subunit of acetyl-CoA carboxylase; BC, biotin carboxylase subunit of acetyl-CoA carboxylase; α-CT, α-carboxyltransferase subunit of acetyl-CoA carboxylase; ACP, acyl carrier protein; FAB2/SAD, stearoyl-ACP desaturase; FatA, acyl-ACP thioesterase A; FatB, acyl-ACP thioesterase B; GPAT, glycerol 3-phosphate acyltransferase; LPAT, lysophosphatidic acid acyltransferase; PA Pase: phosphatidic acid phosphatase; LPCAT, lysophosphatidylcholine acyltransferase; AAPT, CDP-choline:diacyglyglycerol cholinephosphotransferase; PLC, phospholipase C-type enzymes; DGAT, diacylglycerol acyltransferase; PDAT, phospholipid:diacylglycerol acyltransferase; FAD2, Δ12 oleic acid desaturase; FAD3, Δ15 (ω-3) linoleic acid desaturase; G3P, glycerol-3-phosphate; LPA, lysophosphatidic acid; PA, phosphatidic acid; LPC, lysophosphatidylcholine; PC, phosphatidylcholine; DAG, diacylglycerol; TAG, triacylglycerol.

Candidate Homo sapiens genes, from OCR of the figure and alias matching: PC, PLCD1, PLCG1, PLCB3, PLCB2, PCSK7, FAM3B, NDUFAB1, PLCE1, LPA, PLCD3, PLCZ1, PLCB1, PLCB4, DGAT2, PLCG2, DGAT1, PLCD4
